Erf (MGI:MGI:109637)
Organism: Mus musculus
Type: Gene Ontology causal activity model

Annotated activities:
- Erf acts causally upstream of or within in utero embryonic development [mutant phenotype: PMID 17502352]
- Erf acts causally upstream of or within chorio-allantoic fusion [mutant phenotype: PMID 17502352]
- Erf acts causally upstream of or within ectodermal cell differentiation [mutant phenotype: PMID 17502352]
- Erf acts causally upstream of or within trophoblast giant cell differentiation [mutant phenotype: PMID 17502352]
Other statements:
- Erf (located in nucleus) [direct assay: PMID 17502352]